mt-Rnr2 (MGI:MGI:102492)
GO-CAM causal activity model. Organism: Mus musculus.

Annotated activities:
- mt-Rnr2 acts causally upstream of or within translation [PMID 7332926]
- mt-Rnr2 acts causally upstream of or within ribosomal large subunit assembly [PMID 7332926]
- mt-Rnr2 has structural constituent of ribosome [PMID 7332926]
Other statements:
- mt-Rnr2 (part of mitochondrial large ribosomal subunit) [PMID 7332926]